Transport (pathway) (part 3 of 10)

ModelSEED model template for microbial. Each reaction is followed by the functional roles that bring it into a model.

H+ [outside] + Sulfanilic acid [outside] <=> H+ [inside] + Sulfanilic acid [inside] (rxn12584; gapfilling)
H+ [outside] + 2-Hydroxybutyrate [outside] <=> H+ [inside] + 2-Hydroxybutyrate [inside] (rxn12585; gapfilling)
H+ [inside] + Octopamine [outside] <=> H+ [outside] + Octopamine [inside] (rxn12586; gapfilling)
H+ [outside] + D-Mannitol [outside] <=> H+ [inside] + D-Mannitol [inside] (rxn12587; gapfilling)
H+ [outside] + tricarballylate [outside] <=> H+ [inside] + tricarballylate [inside] (rxn12588; gapfilling)
H+ [outside] + SALC [outside] <=> H+ [inside] + SALC [inside] (rxn12589; gapfilling)
H+ [outside] + trans-4-Hydroxy-L-proline [outside] <=> H+ [inside] + trans-4-Hydroxy-L-proline [inside] (rxn12590; gapfilling)
2 H+ [outside] + Tartrate [outside] <=> 2 H+ [inside] + Tartrate [inside] (rxn12591; gapfilling)
H+ [outside] + methanesulfonate [outside] <=> H+ [inside] + methanesulfonate [inside] (rxn12592; gapfilling)
H+ [outside] + Laminarin [outside] <=> H+ [inside] + Laminarin [inside] (rxn12593; gapfilling)
2 H+ [outside] + Ala-His [outside] <=> 2 H+ [inside] + Ala-His [inside] (rxn12594; gapfilling)
H+ [outside] + Tween 20 [outside] <=> H+ [inside] + Tween 20 [inside] (rxn12595; gapfilling)
2 H+ [inside] + Agmatine [outside] <=> 2 H+ [outside] + Agmatine [inside] (rxn12597; gapfilling)
H+ [outside] + CELB [outside] <=> H+ [inside] + CELB [inside] (rxn12598; gapfilling)
2 H+ [outside] + Mucic acid [outside] <=> 2 H+ [inside] + Mucic acid [inside] (rxn12599; gapfilling)
H+ [outside] + gly-glu-L [outside] <=> H+ [inside] + gly-glu-L [inside] (rxn12600; gapfilling)
H+ [outside] + L-Cysteate [outside] <=> H+ [inside] + L-Cysteate [inside] (rxn12602; gapfilling)
H+ [outside] + L-Methionine S-oxide [outside] <=> H+ [inside] + L-Methionine S-oxide [inside] (rxn12603; gapfilling)
H+ [outside] + Urocanate [outside] <=> H+ [inside] + Urocanate [inside] (rxn12604; gapfilling)
H+ [outside] + 1,2-Propanediol [outside] <=> H+ [inside] + 1,2-Propanediol [inside] (rxn12606; gapfilling)
H+ [inside] + Isobutylamine [outside] <=> H+ [outside] + Isobutylamine [inside] (rxn12607; gapfilling)
H+ [outside] + gly-asp-L [outside] <=> H+ [inside] + gly-asp-L [inside] (rxn12608; gapfilling)
H+ [outside] + Thiourea [outside] <=> H+ [inside] + Thiourea [inside] (rxn12609; gapfilling)
H+ [outside] + Glycerol 2-phosphate [outside] <=> H+ [inside] + Glycerol 2-phosphate [inside] (rxn12610; gapfilling)
2 H+ [outside] + N-Acetyl-L-glutamate [outside] <=> 2 H+ [inside] + N-Acetyl-L-glutamate [inside] (rxn12612; gapfilling)
H+ [outside] + D-Cysteine [outside] <=> H+ [inside] + D-Cysteine [inside] (rxn12613; gapfilling)
2 H+ [outside] + Oxalate [outside] <=> 2 H+ [inside] + Oxalate [inside] (rxn12615; gapfilling)
H+ [outside] + ala-L-Thr-L [outside] <=> H+ [inside] + ala-L-Thr-L [inside] (rxn12616; gapfilling)
H+ [outside] + D-Glucosamine phosphate [outside] <=> H+ [inside] + D-Glucosamine phosphate [inside] (rxn12617; gapfilling)
H+ [outside] + Phycite [outside] <=> H+ [inside] + Phycite [inside] (rxn12618; gapfilling)
H+ [outside] + Melezitose [outside] <=> H+ [inside] + Melezitose [inside] (rxn12619; gapfilling)
H+ [outside] + L-Xylose [outside] <=> H+ [inside] + L-Xylose [inside] (rxn12620; gapfilling)
H+ [inside] + Cysteamine [outside] <=> H+ [outside] + Cysteamine [inside] (rxn12622; gapfilling)
H+ [outside] + L-Lyxitol [outside] <=> H+ [inside] + L-Lyxitol [inside] (rxn12623; gapfilling)
H+ [outside] + L-Sorbose [outside] <=> H+ [inside] + L-Sorbose [inside] (rxn12624; gapfilling)
H+ [inside] + L-alanylglycine [outside] <=> H+ [outside] + L-alanylglycine [inside] (rxn12625; gapfilling)
H+ [outside] + Glycogen [outside] <=> H+ [inside] + Glycogen [inside] (rxn12627; gapfilling)
H+ [outside] + ala-L-asp-L [outside] <=> H+ [inside] + ala-L-asp-L [inside] (rxn12628; gapfilling)
H+ [outside] + (S)-2-Aminobutanoate [outside] <=> H+ [inside] + (S)-2-Aminobutanoate [inside] (rxn12629; gapfilling)
H+ [outside] + N-Acetyl-D-glucosamine [outside] <=> H+ [inside] + N-Acetyl-D-glucosamine [inside] (rxn12630; gapfilling)
Acyl-CoA [outside] <=> Acyl-CoA [inside] (rxn12632; gapfilling)
dATP [outside] <=> dATP [inside] (rxn12647; gapfilling)
dGTP [outside] <=> dGTP [inside] (rxn12648; gapfilling)
Menaquinone 7 [outside] <=> Menaquinone 7 [inside] (rxn12664; gapfilling)
NADH [inside] + 3 H+ [inside] + Menaquinone 7 [inside] <=> NAD [inside] + 2 H+ [outside] + mql7 [inside] (rxn12665; gapfilling)
Pyridoxal [outside] <=> Pyridoxal [inside] (rxn12666; gapfilling)
2-Dehydro-D-gluconate [inside] <=> 2-Dehydro-D-gluconate [outside] (rxn12784; gapfilling)
H2CO3 [outside] + Na+ [outside] <=> H2CO3 [inside] + Na+ [inside] (rxn12800; gapfilling)
Sulfate [outside] + 2 Na+ [outside] <=> Sulfate [inside] + 2 Na+ [inside] (rxn12811; gapfilling)
Lanosterol [outside] <=> Lanosterol [inside] (rxn12860; gapfilling)
4,4-dimethylzymosterol [outside] <=> 4,4-dimethylzymosterol [inside] (rxn12861; gapfilling)
Fecosterol [outside] <=> Fecosterol [inside] (rxn12862; gapfilling)
Episterol [outside] <=> Episterol [inside] (rxn12863; gapfilling)
H+ [outside] + Oligopeptide [outside] <=> H+ [inside] + Oligopeptide [inside] (rxn13074; gapfilling)
Pyridoxol [outside] <=> Pyridoxol [inside] (rxn13097; gapfilling)
Sorbose [outside] <=> Sorbose [inside] (rxn13125; gapfilling)
H+ [outside] + beta-D-Fucose [outside] <=> H+ [inside] + beta-D-Fucose [inside] (rxn13126; gapfilling)
H+ [outside] + D-Gulitol [outside] <=> H+ [inside] + D-Gulitol [inside] (rxn13127; gapfilling)
H+ [outside] + Glucosamine [outside] <=> H+ [inside] + Glucosamine [inside] (rxn13128; gapfilling)
H+ [outside] + D-Rhamnose [outside] <=> H+ [inside] + D-Rhamnose [inside] (rxn13129; gapfilling)
2-methylbutyl acetate [inside] <=> 2-methylbutyl acetate [outside] (rxn13188; gapfilling)
2-Methylbutanal [inside] <=> 2-Methylbutanal [outside] (rxn13189; gapfilling)
2-methyl-1-butanol [inside] <=> 2-methyl-1-butanol [outside] (rxn13191; gapfilling)
2-methylpropanal [inside] <=> 2-methylpropanal [outside] (rxn13193; gapfilling)
2-phenylethanol [outside] <=> 2-phenylethanol [inside] (rxn13196; gapfilling)
3-Methylbutanal [inside] <=> 3-Methylbutanal [outside] (rxn13201; gapfilling)
Acetic ester [inside] <=> Acetic ester [outside] (rxn13214; gapfilling)
Isoamyl acetate [inside] <=> Isoamyl acetate [outside] (rxn13315; gapfilling)
Isoamyl alcohol [inside] <=> Isoamyl alcohol [outside] (rxn13316; gapfilling)
isobutyl acetate [inside] <=> isobutyl acetate [outside] (rxn13318; gapfilling)
Isobutyl alcohol [inside] <=> Isobutyl alcohol [outside] (rxn13319; gapfilling)
Tryptophol [inside] <=> Tryptophol [outside] (rxn13324; gapfilling)
N,N-bisformyl-dityrosine [inside] <=> N,N-bisformyl-dityrosine [outside] (rxn13362; gapfilling)
Oxaloacetate [inside] <=> Oxaloacetate [outside] (rxn13365; gapfilling)
octadecadienoate (n-C18:2) [outside] <=> octadecadienoate (n-C18:2) [inside] (rxn13366; gapfilling)
Phenethyl acetate [inside] <=> Phenethyl acetate [outside] (rxn13377; gapfilling)
H+ [inside] + Putrescine [outside] <=> H+ [outside] + Putrescine [inside] (rxn13392; gapfilling)
H+ [inside] + Spermine [outside] <=> H+ [outside] + Spermine [inside] (rxn13398; gapfilling)
H+ [outside] + heptadecanoate (C17:0) [outside] <=> H+ [inside] + heptadecanoate (C17:0) [inside] (rxn13478; gapfilling)
D-Alanine [outside] + Na+ [outside] <=> D-Alanine [inside] + Na+ [inside] (rxn13660; gapfilling)
H+ [outside] + chromate [outside] <=> H+ [inside] + chromate [inside] (rxn13686; gapfilling)
H2O2 [inside] + 2 Cytochrome c2+ [outside] <=> 2 H2O [inside] + 2 Cytochrome c3+ [outside] (rxn13687; gapfilling)
0.5 O2 [inside] + 2 H+ [inside] + 2 Cytochrome c2+ [inside] <=> H2O [inside] + 2 H+ [outside] + 2 Cytochrome c3+ [inside] (rxn13688; gapfilling)
4 H+ [inside] + 2 Cytochrome c3+ [inside] + Ubiquinol-8 [inside] <=> 4 H+ [outside] + 2 Cytochrome c2+ [inside] + Ubiquinone-8 [inside] (rxn13689; gapfilling)
DMSO [inside] + mql7 [outside] <=> H2O [inside] + Methyl sulfide [inside] + Menaquinone 7 [outside] (rxn13692; gapfilling)
DMSO [inside] + methymenaquinol 7 [outside] <=> H2O [inside] + Methyl sulfide [inside] + methylmenaquinone 7 [outside] (rxn13693; gapfilling)
Formate [inside] + 2 H+ [outside] + methylmenaquinone 7 [outside] <=> CO2 [inside] + H+ [inside] + methymenaquinol 7 [outside] (rxn13700; gapfilling)
Formate [inside] + 2 H+ [outside] + Menaquinone 7 [outside] <=> CO2 [inside] + H+ [inside] + mql7 [outside] (rxn13701; gapfilling)
2 Fe+3 [inside] + mql7 [outside] <=> 2 H+ [inside] + 2 Fe+2 [inside] + Menaquinone 7 [outside] (rxn13702; gapfilling)
2 Fe+3 [inside] + methymenaquinol 7 [outside] <=> 2 H+ [inside] + 2 Fe+2 [inside] + methylmenaquinone 7 [outside] (rxn13703; gapfilling)
Fumarate [inside] + mql7 [outside] <=> Succinate [inside] + Menaquinone 7 [outside] (rxn13706; gapfilling)
Fumarate [inside] + methymenaquinol 7 [outside] <=> Succinate [inside] + methylmenaquinone 7 [outside] (rxn13707; gapfilling)
Formamide [inside] <=> Formamide [outside] (rxn13708; gapfilling)
Menaquinone 7 [inside] + H2 [outside] <=> mql7 [inside] (rxn13715; gapfilling)
H2 [inside] + methylmenaquinone 7 [outside] <=> methymenaquinol 7 [outside] (rxn13716; gapfilling)
H+ [outside] + Mg [inside] <=> H+ [inside] + Mg [outside] (rxn13722; gapfilling)
2 H+ [inside] + mql7 [outside] + Manganese(IV) oxide [inside] <=> 2 H2O [inside] + Mn2+ [inside] + Menaquinone 7 [outside] (rxn13723; gapfilling)
2 H+ [inside] + methymenaquinol 7 [outside] + Manganese(IV) oxide [inside] <=> 2 H2O [inside] + Mn2+ [inside] + methylmenaquinone 7 [outside] (rxn13724; gapfilling)
NADH [inside] + 5 H+ [inside] + Ubiquinone-8 [inside] <=> NAD [inside] + 4 H+ [outside] + Ubiquinol-8 [inside] (rxn13726; gapfilling)
NADH [inside] + 5 H+ [inside] + Menaquinone 7 [inside] <=> NAD [inside] + 4 H+ [outside] + mql7 [inside] (rxn13727; gapfilling)
NADH [inside] + 5 H+ [inside] + methylmenaquinone 7 [inside] <=> NAD [inside] + 4 H+ [outside] + methymenaquinol 7 [inside] (rxn13729; gapfilling)
H+ [inside] + Nitrate [inside] + mql7 [outside] <=> H2O [inside] + Nitrite [inside] + Menaquinone 7 [outside] (rxn13732; gapfilling)
H+ [inside] + Nitrate [inside] + methymenaquinol 7 [outside] <=> H2O [inside] + Nitrite [inside] + methylmenaquinone 7 [outside] (rxn13733; gapfilling)
H+ [inside] + Nitrite [inside] + 3 methymenaquinol 7 [outside] <=> 2 H2O [inside] + NH3 [inside] + 3 methylmenaquinone 7 [outside] (rxn13734; gapfilling)
H+ [inside] + Nitrite [inside] + 3 mql7 [outside] <=> 2 H2O [inside] + NH3 [inside] + 3 Menaquinone 7 [outside] (rxn13735; gapfilling)
Sulfite [inside] + 3 methymenaquinol 7 [outside] <=> 3 H2O [inside] + H2S [inside] + 3 methylmenaquinone 7 [outside] (rxn13746; gapfilling)
H+ [inside] + (CH3)3NO [inside] + Ubiquinol-8 [outside] <=> H2O [inside] + (CH3)3N [inside] + Ubiquinone-8 [outside] (rxn13748; gapfilling)
Tetrathionate [inside] + methymenaquinol 7 [outside] <=> 2 H2S2O3 [inside] + methylmenaquinone 7 [outside] (rxn13752; gapfilling)
NADH [inside] + H+ [inside] + 2 Na+ [inside] + Ubiquinone-8 [inside] <=> NAD [inside] + 2 Na+ [outside] + Ubiquinol-8 [inside] (rxn13753; gapfilling)
H+ [outside] + Arsenate [outside] <=> H+ [inside] + Arsenate [inside] (rxn13759; gapfilling)
Isoprene [outside] <=> Isoprene [inside] (rxn13765; gapfilling)
S-Ribosylhomocysteine [inside] <=> S-Ribosylhomocysteine [outside] (rxn13778; gapfilling)
3-4-dihydroxy-2-butanone4-phosphate [inside] <=> 3-4-dihydroxy-2-butanone4-phosphate [outside] (rxn13779; gapfilling)
2 H+ [outside] + Dephospho-CoA [outside] <=> 2 H+ [inside] + Dephospho-CoA [inside] (rxn13781; gapfilling)
NADP [inside] + GLCN [outside] <=> NADPH [inside] + H+ [inside] + 2-Dehydro-D-gluconate [outside] (rxn13790; gapfilling)
H2O [inside] + ATP [inside] + GABA [outside] <=> ADP [inside] + Phosphate [inside] + H+ [inside] + GABA [inside] (rxn13794; gapfilling)
5-Methylthioadenosine [inside] <=> 5-Methylthioadenosine [outside] (rxn13799; gapfilling)
L-Ascorbate [outside] + H+ [outside] <=> L-Ascorbate [inside] + H+ [inside] (rxn13811; gapfilling)
5'-Deoxyadenosine [inside] <=> 5'-Deoxyadenosine [outside] (rxn13822; gapfilling)
H2O [inside] + ATP [inside] + Fe [outside] <=> ADP [inside] + Phosphate [inside] + Fe [inside] + H+ [inside] (rxn13831; gapfilling)
H2O [inside] + ATP [inside] + N-Formyl-L-methionine [outside] <=> ADP [inside] + Phosphate [inside] + H+ [inside] + N-Formyl-L-methionine [inside] (rxn13832; gapfilling)
NADP [inside] + D-Glucose [outside] <=> NADPH [inside] + H+ [inside] + Gluconolactone [outside] (rxn13834; gapfilling)
H2O [inside] + Gluconolactone [outside] <=> H+ [inside] + GLCN [outside] (rxn13836; gapfilling)
H+ [outside] + Glutarate [outside] <=> H+ [inside] + Glutarate [inside] (rxn13837; gapfilling)
H2O [inside] + ATP [inside] + H+ [inside] + K+ [outside] <=> ADP [inside] + Phosphate [inside] + 2 H+ [outside] + K+ [inside] (rxn13842; gapfilling)
H2O [inside] + ATP [inside] + D-Mannose [outside] <=> ADP [inside] + Phosphate [inside] + H+ [inside] + D-Mannose [inside] (rxn13849; gapfilling)
H2O [inside] + ATP [inside] + D-Mannitol [outside] <=> ADP [inside] + Phosphate [inside] + H+ [inside] + D-Mannitol [inside] (rxn13853; gapfilling)
H+ [outside] + cis,cis-Muconate [outside] <=> H+ [inside] + cis,cis-Muconate [inside] (rxn13854; gapfilling)
H+ [outside] + 2-oxohexanedioic acid [outside] <=> H+ [inside] + 2-oxohexanedioic acid [inside] (rxn13865; gapfilling)
H2O [inside] + ATP [inside] + Pseudomonas aeruginosa A-band lipopolysaccharide [inside] <=> ADP [inside] + Phosphate [inside] + H+ [inside] + Pseudomonas aeruginosa A-band lipopolysaccharide [outside] (rxn13875; gapfilling)
H2O [inside] + ATP [inside] + Peptide [outside] <=> ADP [inside] + Phosphate [inside] + H+ [inside] + Peptide [inside] (rxn13886; gapfilling)
H2O [inside] + ATP [inside] + Phosphonate [outside] <=> ADP [inside] + Phosphate [inside] + H+ [inside] + Phosphonate [inside] (rxn13892; gapfilling)
Acetylated Alginate [inside] <=> Acetylated Alginate [outside] (rxn13920; gapfilling)
2-heptyl-3-hydroxy-4-quinolone [inside] <=> 2-heptyl-3-hydroxy-4-quinolone [outside] (rxn13924; gapfilling)
Ubiquinol-8 [inside] + Cytochrome-C-ox [inside] <=> 2 H+ [outside] + Ubiquinone-8 [inside] + Cytochrome-C-red [inside] (rxn14412; gapfilling)
Menaquinol 8 [inside] + Cytochrome-C-ox [inside] <=> 2 H+ [outside] + Menaquinone 8 [inside] + Cytochrome-C-red [inside] (rxn14414; gapfilling)
0.5 O2 [inside] + 4 H+ [inside] + 3 Cytochrome-C-red [inside] <=> H2O [inside] + 2 H+ [outside] + 3 Cytochrome-C-ox [inside] (rxn14415; gapfilling)
0.5 O2 [inside] + 6 H+ [inside] + Cytochrome-C-red [inside] <=> H2O [inside] + 4 H+ [outside] + Cytochrome-C-ox [inside] (rxn14416; gapfilling)
Ubiquinol-8 [inside] + Cytochrome-bd-ox [inside] <=> 2 H+ [outside] + Ubiquinone-8 [inside] + Cytochrome-bd-red [inside] (rxn14418; gapfilling)
0.5 O2 [inside] + 4 H+ [inside] + Cytochrome-bd-red [inside] <=> H2O [inside] + 2 H+ [outside] + Cytochrome-bd-ox [inside] (rxn14419; gapfilling)
Menaquinol 8 [inside] + Cytochrome-bd-ox [inside] <=> 2 H+ [outside] + Menaquinone 8 [inside] + Cytochrome-bd-red [inside] (rxn14420; gapfilling)
Ubiquinol-8 [inside] + Cytochrome-bo-ox [inside] <=> 2 H+ [outside] + Ubiquinone-8 [inside] + Cytochrome-bo-red [inside] (rxn14421; gapfilling)
0.5 O2 [inside] + 4 H+ [inside] + Cytochrome-bo-red [inside] <=> H2O [inside] + 2 H+ [outside] + Cytochrome-bo-ox [inside] (rxn14422; gapfilling)
Menaquinol 8 [inside] + Cytochrome-aa-ox [inside] <=> 2 H+ [outside] + Menaquinone 8 [inside] + Cytochrome-aa-red [inside] (rxn14423; gapfilling)
0.5 O2 [inside] + 4 H+ [inside] + Cytochrome-aa-red [inside] <=> H2O [inside] + 2 H+ [outside] + Cytochrome-aa-ox [inside] (rxn14424; gapfilling)
Ubiquinol-8 [inside] + Cytochrome-cbb-ox [inside] <=> 2 H+ [outside] + Ubiquinone-8 [inside] + Cytochrome-cbb-red [inside] (rxn14425; gapfilling)
0.5 O2 [inside] + 4 H+ [inside] + Cytochrome-cbb-red [inside] <=> H2O [inside] + 2 H+ [outside] + Cytochrome-cbb-ox [inside] (rxn14426; gapfilling)
3 H+ [outside] + Nitrate [inside] + Cytochrome-C-red [inside] <=> H2O [inside] + Nitrite [inside] + Cytochrome-C-ox [inside] (rxn14427; gapfilling)
2 S-Adenosyl-L-methionine [inside] + L-Cysteine [outside] + Dethiobiotin [inside] + Sulfurated-Sulfur-Acceptors [inside] <=> L-Alanine [outside] + 2 L-Methionine [inside] + BIOT [inside] + 2 5'-Deoxyadenosine [inside] + Unsulfurated-Sulfur-Acceptors [inside] (rxn17732; gapfilling)
H2O [inside] + ATP [inside] + Phospholipids [inside] <=> ADP [inside] + Phosphate [inside] + H+ [inside] + Phospholipids [outside] (rxn18188; gapfilling)
H2O [inside] + ATP [inside] + 1,2-(9Z,12Z,15Z-octadecatrienoyl)-sn-glycero-3-phosphocholine [inside] => ADP [inside] + Phosphate [inside] + H+ [inside] + 1,2-(9Z,12Z,15Z-octadecatrienoyl)-sn-glycero-3-phosphocholine [outside] (rxn18189; gapfilling)
H2O [inside] + ATP [inside] + 1,2-dihexadecanoyl-sn-glycero-3-phosphocholine [inside] => ADP [inside] + Phosphate [inside] + H+ [inside] + 1,2-dihexadecanoyl-sn-glycero-3-phosphocholine [outside] (rxn18190; gapfilling)
H2O [inside] + ATP [inside] + 1-Palmitoylglycerol 3-phosphate [inside] => ADP [inside] + Phosphate [inside] + H+ [inside] + 1-Palmitoylglycerol 3-phosphate [outside] (rxn18191; gapfilling)
H2O [inside] + ATP [inside] + 2,3-Bis-O-(geranylgeranyl)glycerol 1-phosphate [inside] => ADP [inside] + Phosphate [inside] + H+ [inside] + 2,3-Bis-O-(geranylgeranyl)glycerol 1-phosphate [outside] (rxn18192; gapfilling)
H2O [inside] + ATP [inside] + CDP-2,3-bis-O-(geranylgeranyl)-sn-glycerol [inside] => ADP [inside] + Phosphate [inside] + H+ [inside] + CDP-2,3-bis-O-(geranylgeranyl)-sn-glycerol [outside] (rxn18193; gapfilling)
H2O [inside] + ATP [inside] + AIP [inside] => ADP [inside] + Phosphate [inside] + H+ [inside] + AIP [outside] (rxn18194; gapfilling)
H2O [inside] + ATP [inside] + AI [inside] => ADP [inside] + Phosphate [inside] + H+ [inside] + AI [outside] (rxn18195; gapfilling)
H2O [inside] + ATP [inside] + C20-C25 archaetidylinositol [inside] => ADP [inside] + Phosphate [inside] + H+ [inside] + C20-C25 archaetidylinositol [outside] (rxn18196; gapfilling)
H2O [inside] + ATP [inside] + C25, C25 diether lipid [inside] => ADP [inside] + Phosphate [inside] + H+ [inside] + C25, C25 diether lipid [outside] (rxn18197; gapfilling)
H2O [inside] + ATP [inside] + 1-palmitoyl-2-vernoloyl-phosphatidylcholine [inside] => ADP [inside] + Phosphate [inside] + H+ [inside] + 1-palmitoyl-2-vernoloyl-phosphatidylcholine [outside] (rxn18198; gapfilling)
H2O [inside] + ATP [inside] + phosphatidylserine (dioctadecanoyl, n-C18:0) [inside] => ADP [inside] + Phosphate [inside] + H+ [inside] + phosphatidylserine (dioctadecanoyl, n-C18:0) [outside] (rxn18199; gapfilling)
H2O [inside] + ATP [inside] + 1,2-dipalmitoyl-phosphatidylserine [inside] => ADP [inside] + Phosphate [inside] + H+ [inside] + 1,2-dipalmitoyl-phosphatidylserine [outside] (rxn18200; gapfilling)
H2O [inside] + ATP [inside] + phosphatidylethanolamine (dioctadecanoyl, n-C18:0) [inside] => ADP [inside] + Phosphate [inside] + H+ [inside] + phosphatidylethanolamine (dioctadecanoyl, n-C18:0) [outside] (rxn18201; gapfilling)
H2O [inside] + ATP [inside] + 1,2-dipalmitoyl-phosphatidyl-ethanolamine [inside] => ADP [inside] + Phosphate [inside] + H+ [inside] + 1,2-dipalmitoyl-phosphatidyl-ethanolamine [outside] (rxn18202; gapfilling)
H2O [inside] + ATP [inside] + phosphatidylglycerophosphate (dioctadecanoyl, n-C18:0) [inside] => ADP [inside] + Phosphate [inside] + H+ [inside] + phosphatidylglycerophosphate (dioctadecanoyl, n-C18:0) [outside] (rxn18203; gapfilling)
H2O [inside] + ATP [inside] + 1,2-dipalmitoyl-phosphatidylglycerol-phosphate [inside] => ADP [inside] + Phosphate [inside] + H+ [inside] + 1,2-dipalmitoyl-phosphatidylglycerol-phosphate [outside] (rxn18204; gapfilling)
H2O [inside] + ATP [inside] + phosphatidylglycerol (dioctadecanoyl, n-C18:0) [inside] => ADP [inside] + Phosphate [inside] + H+ [inside] + phosphatidylglycerol (dioctadecanoyl, n-C18:0) [outside] (rxn18205; gapfilling)
H2O [inside] + ATP [inside] + 1-(9Z,12Z-octadecadienoyl)-sn-glycero-3-phosphocholine [inside] => ADP [inside] + Phosphate [inside] + H+ [inside] + 1-(9Z,12Z-octadecadienoyl)-sn-glycero-3-phosphocholine [outside] (rxn18206; gapfilling)
H2O [inside] + ATP [inside] + 1,2-(9Z-octadecenoyl)-sn-glycero-3-phosphocholine [inside] => ADP [inside] + Phosphate [inside] + H+ [inside] + 1,2-(9Z-octadecenoyl)-sn-glycero-3-phosphocholine [outside] (rxn18207; gapfilling)
H2O [inside] + ATP [inside] + 1,2-(9Z,12Z-octadecadienoyl)-sn-glycero-3-phosphocholine [inside] => ADP [inside] + Phosphate [inside] + H+ [inside] + 1,2-(9Z,12Z-octadecadienoyl)-sn-glycero-3-phosphocholine [outside] (rxn18208; gapfilling)
H2O [inside] + ATP [inside] + 1-18:1-2-16:0-phosphatidylglycerol [inside] => ADP [inside] + Phosphate [inside] + H+ [inside] + 1-18:1-2-16:0-phosphatidylglycerol [outside] (rxn18209; gapfilling)
H2O [inside] + ATP [inside] + 1-(9Z-octadecenoyl)-2-(3E-hexadecenoyl)-sn-glycero-3-phospho-(1'-sn-glycerol) [inside] => ADP [inside] + Phosphate [inside] + H+ [inside] + 1-(9Z-octadecenoyl)-2-(3E-hexadecenoyl)-sn-glycero-3-phospho-(1'-sn-glycerol) [outside] (rxn18210; gapfilling)
H2O [inside] + ATP [inside] + 1-(9Z,12Z-octadecadienoyl)-2-(3E-hexadecenoyl)-sn-glycero-3-phospho-(1'-sn-glycerol) [inside] => ADP [inside] + Phosphate [inside] + H+ [inside] + 1-(9Z,12Z-octadecadienoyl)-2-(3E-hexadecenoyl)-sn-glycero-3-phospho-(1'-sn-glycerol) [outside] (rxn18211; gapfilling)
H2O [inside] + ATP [inside] + 1-(9Z,12Z,15Z-octadecatrienoyl)-2-(3E-hexadecenoyl)-sn-glycero-3-phospho-(1'-sn-glycerol) [inside] => ADP [inside] + Phosphate [inside] + H+ [inside] + 1-(9Z,12Z,15Z-octadecatrienoyl)-2-(3E-hexadecenoyl)-sn-glycero-3-phospho-(1'-sn-glycerol) [outside] (rxn18212; gapfilling)
H2O [inside] + ATP [inside] + 1-(9Z,12Z-octadecadienoyl)-2-hexadecanoyl-sn-glycero-3-phospho-(1'-sn-glycerol) [inside] => ADP [inside] + Phosphate [inside] + H+ [inside] + 1-(9Z,12Z-octadecadienoyl)-2-hexadecanoyl-sn-glycero-3-phospho-(1'-sn-glycerol) [outside] (rxn18213; gapfilling)
H2O [inside] + ATP [inside] + 1-(9Z,12Z,15Z-octadecatrienoyl)-2-hexadecanoyl-sn-glycero-3-phospho-(1'-sn-glycerol) [inside] => ADP [inside] + Phosphate [inside] + H+ [inside] + 1-(9Z,12Z,15Z-octadecatrienoyl)-2-hexadecanoyl-sn-glycero-3-phospho-(1'-sn-glycerol) [outside] (rxn18214; gapfilling)
H2O [inside] + ATP [inside] + 1-18:2-2-18:1-phosphatidylcholine [inside] => ADP [inside] + Phosphate [inside] + H+ [inside] + 1-18:2-2-18:1-phosphatidylcholine [outside] (rxn18215; gapfilling)
H2O [inside] + ATP [inside] + 1-18:3-2-18:1-phosphatidylcholine [inside] => ADP [inside] + Phosphate [inside] + H+ [inside] + 1-18:3-2-18:1-phosphatidylcholine [outside] (rxn18216; gapfilling)
H2O [inside] + ATP [inside] + 1-18:3-2-18:2-phosphatidylcholine [inside] => ADP [inside] + Phosphate [inside] + H+ [inside] + 1-18:3-2-18:2-phosphatidylcholine [outside] (rxn18217; gapfilling)
H2O [inside] + ATP [inside] + 1-(9Z-octadecenoyl)-2-(9Z,12Z-octadecadienoyl)-sn-glycero-3-phosphocholine [inside] => ADP [inside] + Phosphate [inside] + H+ [inside] + 1-(9Z-octadecenoyl)-2-(9Z,12Z-octadecadienoyl)-sn-glycero-3-phosphocholine [outside] (rxn18218; gapfilling)
H2O [inside] + ATP [inside] + 1-(9Z-octadecenoyl)-2-(9Z,12Z,15Z-octadecatrienoyl)-sn-glycero-3-phosphocholine [inside] => ADP [inside] + Phosphate [inside] + H+ [inside] + 1-(9Z-octadecenoyl)-2-(9Z,12Z,15Z-octadecatrienoyl)-sn-glycero-3-phosphocholine [outside] (rxn18219; gapfilling)
H2O [inside] + ATP [inside] + 1-(9Z,12Z-octadecadienoyl)-2-(9Z,12Z,15Z-octadecatrienoyl)-sn-glycero-3-phosphocholine [inside] => ADP [inside] + Phosphate [inside] + H+ [inside] + 1-(9Z,12Z-octadecadienoyl)-2-(9Z,12Z,15Z-octadecatrienoyl)-sn-glycero-3-phosphocholine [outside] (rxn18220; gapfilling)
H2O [inside] + ATP [inside] + 1-Hexadecanoyl-2-(9Z-octadecenoyl)-sn-glycero-3-phosphocholine [inside] => ADP [inside] + Phosphate [inside] + H+ [inside] + 1-Hexadecanoyl-2-(9Z-octadecenoyl)-sn-glycero-3-phosphocholine [outside] (rxn18221; gapfilling)
H2O [inside] + ATP [inside] + 1-16:0-2-18:2-phosphatidylcholine [inside] => ADP [inside] + Phosphate [inside] + H+ [inside] + 1-16:0-2-18:2-phosphatidylcholine [outside] (rxn18222; gapfilling)
H2O [inside] + ATP [inside] + 1-16:0-2-18:3-phosphatidylcholine [inside] => ADP [inside] + Phosphate [inside] + H+ [inside] + 1-16:0-2-18:3-phosphatidylcholine [outside] (rxn18223; gapfilling)
H2O [inside] + ATP [inside] + 1,2-dihexadecanoyl-sn-glycero-3-phospho-(1'-sn-glycerol) [inside] => ADP [inside] + Phosphate [inside] + H+ [inside] + 1,2-dihexadecanoyl-sn-glycero-3-phospho-(1'-sn-glycerol) [outside] (rxn18224; gapfilling)
H2O [inside] + ATP [inside] + 1-16:0-2-trans-16:1-phosphatidylglycerol [inside] => ADP [inside] + Phosphate [inside] + H+ [inside] + 1-16:0-2-trans-16:1-phosphatidylglycerol [outside] (rxn18225; gapfilling)
H2O [inside] + ATP [inside] + 1-18:0-2-16:0-phosphatidylglycerol [inside] => ADP [inside] + Phosphate [inside] + H+ [inside] + 1-18:0-2-16:0-phosphatidylglycerol [outside] (rxn18226; gapfilling)
H2O [inside] + ATP [inside] + 1-18:0-2-trans-16:1-phosphatidylglycerol [inside] => ADP [inside] + Phosphate [inside] + H+ [inside] + 1-18:0-2-trans-16:1-phosphatidylglycerol [outside] (rxn18227; gapfilling)
H2O [inside] + ATP [inside] + 1-(9Z-octadecenoyl)-2-hexadecanoyl-sn-glycero-3-phosphate [inside] => ADP [inside] + Phosphate [inside] + H+ [inside] + 1-(9Z-octadecenoyl)-2-hexadecanoyl-sn-glycero-3-phosphate [outside] (rxn18228; gapfilling)
H2O [inside] + ATP [inside] + 1-16:0-2-18:2-phosphatidate [inside] => ADP [inside] + Phosphate [inside] + H+ [inside] + 1-16:0-2-18:2-phosphatidate [outside] (rxn18229; gapfilling)
H2O [inside] + ATP [inside] + 1-(9Z,12Z,15Z-octadecatrienoyl)-2-(7Z, 10Z, 13Z-hexadecatrienoyl)-sn-glycero-3-phosphate [inside] => ADP [inside] + Phosphate [inside] + H+ [inside] + 1-(9Z,12Z,15Z-octadecatrienoyl)-2-(7Z, 10Z, 13Z-hexadecatrienoyl)-sn-glycero-3-phosphate [outside] (rxn18230; gapfilling)
H2O [inside] + ATP [inside] + 1-18:0-2-18:2-phosphatidate [inside] => ADP [inside] + Phosphate [inside] + H+ [inside] + 1-18:0-2-18:2-phosphatidate [outside] (rxn18231; gapfilling)
H2O [inside] + ATP [inside] + 1,2-(9Z-octadecenoyl)-sn-glycero-3-phosphate [inside] => ADP [inside] + Phosphate [inside] + H+ [inside] + 1,2-(9Z-octadecenoyl)-sn-glycero-3-phosphate [outside] (rxn18232; gapfilling)
H2O [inside] + ATP [inside] + 1-18:0-2-18:3-phosphatidate [inside] => ADP [inside] + Phosphate [inside] + H+ [inside] + 1-18:0-2-18:3-phosphatidate [outside] (rxn18233; gapfilling)
H2O [inside] + ATP [inside] + 1-(9Z-octadecenoyl)-2-(9Z, 12Z-octadecadienoyl)-sn-glycero-3-phosphate [inside] => ADP [inside] + Phosphate [inside] + H+ [inside] + 1-(9Z-octadecenoyl)-2-(9Z, 12Z-octadecadienoyl)-sn-glycero-3-phosphate [outside] (rxn18234; gapfilling)
H2O [inside] + ATP [inside] + 1,2-(9Z, 12Z-octadecadienoyl)-sn-glycero-3-phosphate [inside] => ADP [inside] + Phosphate [inside] + H+ [inside] + 1,2-(9Z, 12Z-octadecadienoyl)-sn-glycero-3-phosphate [outside] (rxn18235; gapfilling)
H2O [inside] + ATP [inside] + 1-(9Z-octadecenoyl)-2-(9Z,12Z,15Z-octadecatrienoyl)-sn-glycero-3-phosphate [inside] => ADP [inside] + Phosphate [inside] + H+ [inside] + 1-(9Z-octadecenoyl)-2-(9Z,12Z,15Z-octadecatrienoyl)-sn-glycero-3-phosphate [outside] (rxn18236; gapfilling)
H2O [inside] + ATP [inside] + 1-(9Z,12Z-octadecadienoyl)-2-(9Z,12Z,15Z-octadecatrienoyl)-sn-glycero-3-phosphate [inside] => ADP [inside] + Phosphate [inside] + H+ [inside] + 1-(9Z,12Z-octadecadienoyl)-2-(9Z,12Z,15Z-octadecatrienoyl)-sn-glycero-3-phosphate [outside] (rxn18237; gapfilling)
H2O [inside] + ATP [inside] + 1,2-(9Z, 12Z,15Z-octadecatrienoyl)-sn-glycero-3-phosphate [inside] => ADP [inside] + Phosphate [inside] + H+ [inside] + 1,2-(9Z, 12Z,15Z-octadecatrienoyl)-sn-glycero-3-phosphate [outside] (rxn18238; gapfilling)
H2O [inside] + ATP [inside] + 1-(9Z-hexadecenoyl)-2-(9Z,12Z,15Z-octadecatrienoyl)-sn-glycero-3-phosphocholine [inside] => ADP [inside] + Phosphate [inside] + H+ [inside] + 1-(9Z-hexadecenoyl)-2-(9Z,12Z,15Z-octadecatrienoyl)-sn-glycero-3-phosphocholine [outside] (rxn18239; gapfilling)
H2O [inside] + ATP [inside] + 1-18:0-2-18:1-phosphatidylcholine [inside] => ADP [inside] + Phosphate [inside] + H+ [inside] + 1-18:0-2-18:1-phosphatidylcholine [outside] (rxn18240; gapfilling)
H2O [inside] + ATP [inside] + 1-18:0-2-18:2-phosphatidylcholine [inside] => ADP [inside] + Phosphate [inside] + H+ [inside] + 1-18:0-2-18:2-phosphatidylcholine [outside] (rxn18241; gapfilling)
H2O [inside] + ATP [inside] + 1-18:0-2-18:3-phosphatidylcholine [inside] => ADP [inside] + Phosphate [inside] + H+ [inside] + 1-18:0-2-18:3-phosphatidylcholine [outside] (rxn18242; gapfilling)
H2O [inside] + ATP [inside] + 1-Hexadecanoyl-2-(9Z-octadecenoyl)-sn-glycero-3-phosphoethanolamine [inside] => ADP [inside] + Phosphate [inside] + H+ [inside] + 1-Hexadecanoyl-2-(9Z-octadecenoyl)-sn-glycero-3-phosphoethanolamine [outside] (rxn18243; gapfilling)
H2O [inside] + ATP [inside] + 1-16:0-2-18:2-phosphatidylethanolamine [inside] => ADP [inside] + Phosphate [inside] + H+ [inside] + 1-16:0-2-18:2-phosphatidylethanolamine [outside] (rxn18244; gapfilling)
H2O [inside] + ATP [inside] + 1-16:0-2-18:3-phosphatidylethanolamine [inside] => ADP [inside] + Phosphate [inside] + H+ [inside] + 1-16:0-2-18:3-phosphatidylethanolamine [outside] (rxn18245; gapfilling)
H2O [inside] + ATP [inside] + 1-(9Z-hexadecenoyl)-2-(9Z,12Z-octadecadienoyl)-sn-glycero-3-phosphoethanolamine [inside] => ADP [inside] + Phosphate [inside] + H+ [inside] + 1-(9Z-hexadecenoyl)-2-(9Z,12Z-octadecadienoyl)-sn-glycero-3-phosphoethanolamine [outside] (rxn18246; gapfilling)
H2O [inside] + ATP [inside] + 1-(9Z-hexadecenoyl)-2-(9Z,12Z,15Z-octadecatrienoyl)-sn-glycero-3-phosphoethanolamine [inside] => ADP [inside] + Phosphate [inside] + H+ [inside] + 1-(9Z-hexadecenoyl)-2-(9Z,12Z,15Z-octadecatrienoyl)-sn-glycero-3-phosphoethanolamine [outside] (rxn18247; gapfilling)
H2O [inside] + ATP [inside] + 1-18:0-2-18:1-phosphatidylethanolamine [inside] => ADP [inside] + Phosphate [inside] + H+ [inside] + 1-18:0-2-18:1-phosphatidylethanolamine [outside] (rxn18248; gapfilling)
H2O [inside] + ATP [inside] + 1-18:0-2-18:2-phosphatidylethanolamine [inside] => ADP [inside] + Phosphate [inside] + H+ [inside] + 1-18:0-2-18:2-phosphatidylethanolamine [outside] (rxn18249; gapfilling)
H2O [inside] + ATP [inside] + 1,2-(9Z-octadecenoyl)-sn-glycero-3-phosphoethanolamine [inside] => ADP [inside] + Phosphate [inside] + H+ [inside] + 1,2-(9Z-octadecenoyl)-sn-glycero-3-phosphoethanolamine [outside] (rxn18250; gapfilling)
H2O [inside] + ATP [inside] + 1-18:0-2-18:3-phosphatidylethanolamine [inside] => ADP [inside] + Phosphate [inside] + H+ [inside] + 1-18:0-2-18:3-phosphatidylethanolamine [outside] (rxn18251; gapfilling)
H2O [inside] + ATP [inside] + 1-(9Z-octadecenoyl)-2-(9Z,12Z-octadecadienoyl)-sn-glycero-3-phosphoethanolamine [inside] => ADP [inside] + Phosphate [inside] + H+ [inside] + 1-(9Z-octadecenoyl)-2-(9Z,12Z-octadecadienoyl)-sn-glycero-3-phosphoethanolamine [outside] (rxn18252; gapfilling)
H2O [inside] + ATP [inside] + 1,2-(9Z,12Z-octadecadienoyl)-sn-glycero-3-phosphoethanolamine [inside] => ADP [inside] + Phosphate [inside] + H+ [inside] + 1,2-(9Z,12Z-octadecadienoyl)-sn-glycero-3-phosphoethanolamine [outside] (rxn18253; gapfilling)
H2O [inside] + ATP [inside] + 1-(9Z-octadecenoyl)-2-(9Z,12Z,15Z-octadecatrienoyl)-sn-glycero-3-phosphoethanolamine [inside] => ADP [inside] + Phosphate [inside] + H+ [inside] + 1-(9Z-octadecenoyl)-2-(9Z,12Z,15Z-octadecatrienoyl)-sn-glycero-3-phosphoethanolamine [outside] (rxn18254; gapfilling)
H2O [inside] + ATP [inside] + 1-(9Z,12Z-octadecadienoyl)-2-(9Z,12Z,15Z-octadecatrienoyl)-sn-glycero-3-phosphoethanolamine [inside] => ADP [inside] + Phosphate [inside] + H+ [inside] + 1-(9Z,12Z-octadecadienoyl)-2-(9Z,12Z,15Z-octadecatrienoyl)-sn-glycero-3-phosphoethanolamine [outside] (rxn18255; gapfilling)
H2O [inside] + ATP [inside] + 1,2-(9Z,12Z,15Z-octadecatrienoyl)-sn-glycero-3-phosphoethanolamine [inside] => ADP [inside] + Phosphate [inside] + H+ [inside] + 1,2-(9Z,12Z,15Z-octadecatrienoyl)-sn-glycero-3-phosphoethanolamine [outside] (rxn18256; gapfilling)
H2O [inside] + ATP [inside] + 1-Hexadecanoyl-2-(9Z-octadecenoyl)-sn-glycero-3-phospho-1'-myo- inositol [inside] => ADP [inside] + Phosphate [inside] + H+ [inside] + 1-Hexadecanoyl-2-(9Z-octadecenoyl)-sn-glycero-3-phospho-1'-myo- inositol [outside] (rxn18257; gapfilling)